Pathways underlying the absorption of cholesterol from the intestinal lumen and its delivery to the liver
Ezetimibe: Its Novel Effects on the Prevention and the Treatment of Cholesterol Gallstones and Nonalcoholic Fatty Liver Disease. Ornella de Bari, et al. J Lipids. 2012;2012:302847. PMC3216277, Figure 5

Pathways underlying the absorption of cholesterol from the intestinal lumen and its delivery to the liver. High dietary cholesterol delivery through the chylomicron pathway could provide an important source of excess cholesterol molecules for hepatic secretion into bile, thereby inducing cholesterol-supersaturated bile and enhancing cholesterol gallstone formation. Ezetimibe significantly suppresses cholesterol absorption from the small intestine via the Niemann-Pick C1-like 1 (NPC1L1) pathway, possibly by a transporter-facilitated mechanism. This effect of ezetimibe could significantly diminish the cholesterol content of the liver, which in turn remarkably decreases bioavailability of cholesterol for hepatic secretion into bile. ABCG5/G8: ATP-binding cassette (transporters) G5 and G8; ACAT2: acyl-CoA:cholesterol acyltransferase isoform 2; APO-B48: apolipoprotein B48; MTTP: microsomal triglyceride transfer protein. See text for details.

Text mining of the figure suggests these Homo sapiens genes: ACAT2, NPC1L1, ABCG8, ABCG5
